MS4A13 (Homo sapiens): relations recorded in Comparative Toxicogenomics Database

MS4A13 is affected by benzo[a]pyrene [PMID 27901495]; valproic acid [PMID 29154799].